Caption: Synthetic pathway for the production of water-soluble distyryl BODIPY derivative Q-BD
Paper: Light and ultrasound activated precision: a novel water-soluble BODIPY-mediated sono-photosensitizer in SPDT for breast cancer treatment. Ceren Can Karanlık, et al. Sci Rep. 2026;16(NA). PMC13243447, S1
Pathway figure: Light and ultrasound activated precision: a novel water-soluble BODIPY-mediated sono-photosensitizer in SPDT for breast cancer treatment
